As-IV inhibits mitochondrial-dependent apoptosis through modulation of the SIRT1/p53 signaling pathway
Astragaloside IV Inhibits Mitochondrial-Dependent Apoptosis of the Dorsal Root Ganglion in Diabetic Peripheral Neuropathy Rats Through Modulation of the SIRT1/p53 Signaling Pathway. Ying Ben, et al. Diabetes Metab Syndr Obes. 2021;14:1647-1661. PMC8055373, F12
